Organism: Leuconostoc mesenteroides subsp. mesenteroides (strain ATCC 8293 / DSM 20343 / BCRC 11652 / CCM 1803 / JCM 6124 / NCDO 523 / NBRC 100496 / NCIMB 8023 / NCTC 12954 / NRRL B-1118 / 37Y)

Sub-pathway: L-valine from pyruvate
Step 2 of 4: Ketol-acid reductoisomerase (NADP(+)), gene ilvC (LEUM_1957), UniProt Q03UU4, EC 1.1.1.86
  (2R)-2,3-dihydroxy-3-methylbutanoate + NADP(+) = (2S)-2-acetolactate + NADPH + H(+) [RHEA:22068]
  (2R,3R)-2,3-dihydroxy-3-methylpentanoate + NADP(+) = (S)-2-ethyl-2-hydroxy-3-oxobutanoate + NADPH + H(+) [RHEA:13493]
  Cofactors: Mg(2+)
  Function: Involved in the biosynthesis of branched-chain amino acids (BCAA). Catalyzes an alkyl-migration followed by a ketol-acid reduction of (S)-2-acetolactate (S2AL) to yield (R)-2,3-dihydroxy-isovalerate. In the isomerase reaction, S2AL is rearranged via a Mg-dependent methyl migration to produce 3-hydroxy-3-methyl-2-ketobutyrate (HMKB). In the reductase reaction, this 2-ketoacid undergoes a metal-dependent reduction by NADPH to yield (R)-2,3-dihydroxy-isovalerate.
  Evidence for the pathway: by sequence model
Step 3 of 4: Dihydroxy-acid dehydratase, gene ilvD (LEUM_2040), UniProt Q03UL2, EC 4.2.1.9
  (2R)-2,3-dihydroxy-3-methylbutanoate => 3-methyl-2-oxobutanoate + H2O [RHEA:24809]
  (2R,3R)-2,3-dihydroxy-3-methylpentanoate => (S)-3-methyl-2-oxopentanoate + H2O [RHEA:27694]
  Cofactors: [2Fe-2S] cluster, Mg(2+)
  Evidence for the pathway: by sequence model

Pathway: L-valine biosynthesis (amino-acid biosynthesis) in Leuconostoc mesenteroides subsp. mesenteroides (strain ATCC 8293 / DSM 20343 / BCRC 11652 / CCM 1803 / JCM 6124 / NCDO 523 / NBRC 100496 / NCIMB 8023 / NCTC 12954 / NRRL B-1118 / 37Y).
